MNXR199848: reaction in the MetaNetX namespace

Reaction: Novclobiocin 104 + 1H-pyrrole-2-carbonyl-[CloN1 prolyl-carrier protein] = a holo-[CloN1 prolyl-carrier protein] + novclobiocin 109
Mass and charge balanced.
Compounds:
- Novclobiocin 104 (MNXM1371090; chebi:31921), C29H32ClNO10, charge 0, SMILES CO[C@@H]1[C@@H](O)[C@@H](O)[C@H](OC2=CC=C3C(O)=C(NC(=O)C4=CC(CC=C(C)C)=C(O)C=C4)C(=O)OC3=C2Cl)OC1(C)C
- 1H-pyrrole-2-carbonyl-[CloN1 prolyl-carrier protein] (MNXM1563084; metacycM:Pyrrole-2-carbonyl-CloN1), C19H28N4O9PS*2, charge -1, SMILES [*]N[C@@H](COP(=O)([O-])OCC(C)(C)[C@@H](O)C(=O)NCCC(=O)NCCSC(=O)C1=CC=CN1)C([*])=O
- a holo-[CloN1 prolyl-carrier protein] (MNXM1562797; metacycM:CloN1), C14H25N3O8PS*2, charge -1, SMILES [*]N[C@@H](COP(=O)([O-])OCC(C)(C)[C@@H](O)C(=O)NCCC(=O)NCCS)C([*])=O
- novclobiocin 109 (MNXM588183; chebi:132424), C34H35ClN2O11, charge 0, SMILES CO[C@@H]1[C@@H](OC(=O)C2=CC=CN2)[C@@H](O)[C@H](OC2=CC=C3C(O)=C(NC(=O)C4=CC(CC=C(C)C)=C(O)C=C4)C(=O)OC3=C2Cl)OC1(C)C

The same reaction in each source database:
- MetaCyc RXN-23160: 1H-pyrrole-2-carbonyl-[CloN1 prolyl-carrier protein] + novclobiocin 104 => 5'''-demethylclorobiocin + a holo-[CloN1 prolyl-carrier protein]
